Text mining of the figure suggests these Homo sapiens genes: ATP8A2, DECR1, PAEP, PREP, PTPN22, C3, NDUFAB1, CPAT1

Caption: Putative metabolic pathway of A. succinogenes starting from glucose to the target product succinate and other by-products. The C4 metabolism is defined from oxaloacetate. The C3 metabolism is defined from pyruvate. Red numbers indicate enzymatic steps of the enzymes listed in Table 1. Alternative metabolic pathways which are not related to the products discussed in this paper are not shown, for simplification. Abbreviations: G-6-P, glucose-6-phosphate; F-6-P, fructose-6-phosphate; G-3-P, glyceraldehyde-3-phosphate; PEP, phosphoenolpyruvate; AcAld, acetaldehyde; AcP, acetyl phosphate; OAA, oxaloacetate. Scheme imported and modified from Tix et al. (2024) [28]
Paper: Actinobacillus succinogenes in Bioelectrochemical Systems: Influence of Electric Potentials and Carbon Fabric Electrodes on Fermentation Performance. Julian Tix, et al. Microorganisms. 2025 Aug;13(8). PMC12388281, F7
Pathway figure: Putative metabolic pathway of A
